Pmaip1: innate immunity interactions
Curated in InnateDB. Organism: Mus musculus.

- Mir155 interacts with Pmaip1 (transcriptional regulation; Mir155 rna, Pmaip1 rna). enzymatic study, natural killer cell, PMID 23572582
- Trp53 interacts with Pmaip1 (physical association; Pmaip1 dna). unspecified method, PMID 11932750; chromatin immunoprecipitation assay, fibroblast, embryonic fibroblast cell line, PMID 26334721